Relations of Homo sapiens EPHB1 in PhosphoSitePlus, through Pathway Commons

EPHB1 controls phosphorylation of GJB1 [PMID 30401746].